bisbenzimide ethoxide trihydrochloride
Homo sapiens, Comparative Toxicogenomics Database, MeSH C017807

Bisbenzimide ethoxide trihydrochloride results in decreased activity of protein:
- ABCB11 (PMID 24014644)
- ABCG2 (PMID 27475308)

Interactions in context:
- abamectin inhibits the reaction [ABCB1 protein results in increased transport of bisbenzimide ethoxide trihydrochloride] (PMID 25865432)
- ABCB1 protein results in increased transport of bisbenzimide ethoxide trihydrochloride (PMID 25865432)
- emamectin inhibits the reaction [ABCB1 protein results in increased transport of bisbenzimide ethoxide trihydrochloride] (PMID 25865432)
- Ivermectin inhibits the reaction [ABCB1 protein results in increased transport of bisbenzimide ethoxide trihydrochloride] (PMID 25865432)
- [zosuquidar trihydrochloride results in decreased activity of ABCB1 protein] which results in decreased export of bisbenzimide ethoxide trihydrochloride (PMID 34896433)
- bisbenzimide ethoxide trihydrochloride inhibits the reaction [ABCB11 protein results in increased transport of Taurocholic Acid] (PMID 24014644)
- abamectin inhibits the reaction [ABCC1 protein results in increased transport of bisbenzimide ethoxide trihydrochloride] (PMID 25865432)
- ABCC1 protein results in increased transport of bisbenzimide ethoxide trihydrochloride (PMID 25865432)
- emamectin inhibits the reaction [ABCC1 protein results in increased transport of bisbenzimide ethoxide trihydrochloride] (PMID 25865432)
- Ivermectin inhibits the reaction [ABCC1 protein results in increased transport of bisbenzimide ethoxide trihydrochloride] (PMID 25865432)
- 2-amino-1-methyl-6-phenylimidazo(4,5-b)pyridine inhibits the reaction [ABCG2 protein results in increased export of bisbenzimide ethoxide trihydrochloride] (PMID 26907376)
- 3-(6-isobutyl-9-methoxy-1,4-dioxo-1,2,3,4,6,7,12,12a-octahydropyrazino(1',2'-1,6)pyrido(3,4-b)indol-3-yl)propionic acid tert-butyl ester inhibits the reaction [ABCG2 protein results in increased export of bisbenzimide ethoxide trihydrochloride] (PMID 26907376)
- [3-(6-isobutyl-9-methoxy-1,4-dioxo-1,2,3,4,6,7,12,12a-octahydropyrazino(1',2'-1,6)pyrido(3,4-b)indol-3-yl)propionic acid tert-butyl ester results in decreased activity of ABCG2 protein] which results in decreased export of bisbenzimide ethoxide trihydrochloride (PMID 34896433)
- ABCG2 protein polymorphism results in decreased export of bisbenzimide ethoxide trihydrochloride (PMID 26850786)
- ABCG2 protein results in decreased abundance of bisbenzimide ethoxide trihydrochloride (PMID 12869632)
- ABCG2 protein results in increased export of bisbenzimide ethoxide trihydrochloride (PMID 26850786, 26907376, 27450509)
- ABCG2 protein results in increased transport of bisbenzimide ethoxide trihydrochloride (PMID 12869632)
- [bisphenol A results in decreased activity of ABCG2 protein] which results in decreased transport of bisbenzimide ethoxide trihydrochloride (PMID 34073890)
- Cimetidine inhibits the reaction [ABCG2 protein results in increased export of bisbenzimide ethoxide trihydrochloride] (PMID 26907376)
- Cyclosporine inhibits the reaction [ABCG2 protein results in increased transport of bisbenzimide ethoxide trihydrochloride] (PMID 12869632)
- danofloxacin inhibits the reaction [ABCG2 protein results in increased export of bisbenzimide ethoxide trihydrochloride] (PMID 26907376)
- Genistein inhibits the reaction [ABCG2 protein results in increased export of bisbenzimide ethoxide trihydrochloride] (PMID 26850786)
- Genistein promotes the reaction [ABCG2 protein polymorphism results in decreased export of bisbenzimide ethoxide trihydrochloride] (PMID 26850786)
- Methotrexate inhibits the reaction [ABCG2 protein results in increased export of bisbenzimide ethoxide trihydrochloride] (PMID 26907376)
- [MLN 8237 affects the activity of ABCG2 protein] which affects the export of bisbenzimide ethoxide trihydrochloride (PMID 34896433)
- [MYC protein results in increased expression of ABCG2 protein] which results in increased export of bisbenzimide ethoxide trihydrochloride (PMID 19239227)
- Nitrofurantoin inhibits the reaction [ABCG2 protein results in increased export of bisbenzimide ethoxide trihydrochloride] (PMID 26907376)
- Porphyrins inhibits the reaction [ABCG2 protein results in increased export of bisbenzimide ethoxide trihydrochloride] (PMID 34717915)
- Reserpine inhibits the reaction [ABCG2 protein results in increased transport of bisbenzimide ethoxide trihydrochloride] (PMID 12869632)
- Tobacco Smoke Pollution inhibits the reaction [ABCG2 protein results in increased export of bisbenzimide ethoxide trihydrochloride] (PMID 27450509)
- tryptoquivaline inhibits the reaction [ABCG2 protein results in increased export of bisbenzimide ethoxide trihydrochloride] (PMID 27450509)
- verlukast inhibits the reaction [ABCG2 protein results in increased transport of bisbenzimide ethoxide trihydrochloride] (PMID 12869632)
- KEAP1 protein results in decreased export of bisbenzimide ethoxide trihydrochloride (PMID 25841332)

Effects on cell and tissue processes:
- [3-(6-isobutyl-9-methoxy-1,4-dioxo-1,2,3,4,6,7,12,12a-octahydropyrazino(1',2'-1,6)pyrido(3,4-b)indol-3-yl)propionic acid tert-butyl ester results in decreased efflux transmembrane transporter activity] which results in decreased export of bisbenzimide ethoxide trihydrochloride, in Trophoblasts, Cell Line, Tumor (PMID 30610963)
- 8-Bromo Cyclic Adenosine Monophosphate inhibits the reaction [[anandamide results in decreased efflux transmembrane transporter activity] which results in decreased export of bisbenzimide ethoxide trihydrochloride], in Trophoblasts, Cell Line, Tumor (PMID 30610963)
- [anandamide results in decreased efflux transmembrane transporter activity] which results in decreased export of bisbenzimide ethoxide trihydrochloride, in Trophoblasts, Cell Line, Tumor (PMID 30610963)
- [3-(6-isobutyl-9-methoxy-1,4-dioxo-1,2,3,4,6,7,12,12a-octahydropyrazino(1',2'-1,6)pyrido(3,4-b)indol-3-yl)propionic acid tert-butyl ester results in decreased export across plasma membrane] which results in decreased export of bisbenzimide ethoxide trihydrochloride, in Trophoblasts, Cell Line, Tumor (PMID 30610963)
- 8-Bromo Cyclic Adenosine Monophosphate inhibits the reaction [[anandamide results in decreased export across plasma membrane] which results in decreased export of bisbenzimide ethoxide trihydrochloride], in Trophoblasts, Cell Line, Tumor (PMID 30610963)
- [anandamide results in decreased export across plasma membrane] which results in decreased export of bisbenzimide ethoxide trihydrochloride, in Trophoblasts, Cell Line, Tumor (PMID 30610963)
- [verlukast results in decreased xenobiotic export from cell] which results in decreased export of bisbenzimide ethoxide trihydrochloride, in Kidney Tubules, Epithelial Cells, Cell Line (PMID 25841332)
